indole-3-acetate biosynthesis VI (bacteria) (MetaCyc pathway)

3 reactions in ModelSEED biochemistry, ordered through shared intermediates.

1. 2-Oxoglutarate + L-Tryptophan <=> L-Glutamate + Indolepyruvate
  L-Tryptophan:2-oxoglutarate aminotransferase, rxn00483; EC 2.6.1.27
2. H+ + Indolepyruvate <=> CO2 + Indoleacetaldehyde
  3-(indol-3-yl)pyruvate carboxy-lyase [(2-indol-3-yl)acetaldehyde-forming], rxn01450; EC 4.1.1.43, 4.1.1.74
3. H2O + O2 + Indoleacetaldehyde => H2O2 + H+ + Indoleacetate
  indole-3-acetaldehyde:oxygen oxidoreductase, rxn11964; EC 1.2.3.7

Classes: Auxin Biosynthesis; L-tryptophan Degradation; Plant Hormone Biosynthesis; Proteinogenic Amino Acid Degradation; Amino Acid Degradation; Hormone Biosynthesis; Degradation/Utilization/Assimilation